PSMC1: innate immunity interactions
Curated in InnateDB. Organism: Homo sapiens.

APP interacts with PSMC1 (physical association). protein array, PMID 21832049
PSMC1 interacts with FKBP8 (physical association). anti tag coimmunoprecipitation, kidney cell line, PMID 17573772; pull down, PMID 17573772; affinity chromatography technology, PMID 17573772
PSMC1 interacts with TRAF6 (physical association). anti tag coimmunoprecipitation, embryonic kidney cell line, PMID 14743216; affinity chromatography technology, PMID 14743216